Relations of Homo sapiens OSBPL9 in Comparative Toxicogenomics Database, through Pathway Commons
Pathway Commons computed the links between genes from records about chemicals. Many just mean that two genes share a chemical or a treatment in the cited papers.

OSBPL9 has its state changed by ABCB1 [PMID 25728017, 28903495]; ALAD [PMID 16341691, 19515364, 20510440, 28903495, 30025905, 30081045]; ALDH2 [PMID 28212632, 28903495]; BACH1 [PMID 28903495, 36096218]; GCLM [PMID 25728017, 28903495]; GSTT1 [PMID 25728017, 28903495]; HECTD4 [PMID 28212632, 28903495]; MT2A [PMID 22005883, 28903495]; MYL2 [PMID 28212632, 28903495]; OGA; SLC11A2 [PMID 25483413, 28903495]; SLC4A7 [PMID 17687451, 28903495]; STIM1 [PMID 24953315, 28903495]; TRPC1 [PMID 24953315, 28903495]; VDR [PMID 19515364, 20692022, 23433214, 28903495].
OSBPL9 is affected by 2,4-dibromophenyl 2,4,6-tribromophenyl ether [PMID 31675489]; 4,4'-sulfonyldiphenol [PMID 34186270]; Aflatoxin B2 alpha [PMID 30157460]; CGP 52608 [PMID 28238834]; acrolein [PMID 32699268, 32845096]; alpha phellandrene [PMID 25075043]; alpha-pinene [PMID 32699268]; benzo[a]pyrene [PMID 27901495]; bisphenol A [PMID 31675489, 34186270]; bisphenol F [PMID 34186270]; caffeine [PMID 35688186]; dicrotophos [PMID 28302478]; enzyme inhibitor [PMID 23301498]; ethanol [PMID 29432896]; ivermectin [PMID 32959892]; lead(0) [PMID 28903495]; ozone [PMID 32699268, 32845096]; pesticide [PMID 30248838]; sodium arsenite [PMID 28595984, 29361514, 34032870]; testosterone [PMID 33359661]; valproic acid [PMID 25979313]; volatile organic compound [PMID 32699268].
OSBPL9 is in a complex with RORA.